# SCN4B
Type: protein
Organism: Homo sapiens
Identifier: Q8IWT1
Protein name: Sodium channel regulatory subunit beta-4

Targets:
- SCN4B is a component of Nax cation channel complex, SCN1B-SCN4B variant (complex). PMID 22992729
- SCN4B is a component of Nax cation channel complex, SCN3B-SCN4B variant (complex). PMID 22992729